Curated chemical-gene interactions, Comparative Toxicogenomics Database
Organism: Homo sapiens

The compound binds to protein:
- ESR1, ESR2 (PMID 11193391)

Compound: isopropyl 4-hydroxybenzoate (MeSH C098802)
